Other reactions (pathway) (part 1 of 10)

ModelSEED model template for Gram-positive bacteria, version 7. Each reaction is followed by the functional roles that bring it into a model.

O2 + 2 2-Nitropropane => 2 H+ + 2 Nitrite + 2 Acetone (rxn00019; gapfilling)
Benzoin <=> 2 Benzaldehyde (rxn00021; conditional)
2 Propanal <=> Propioin (rxn00030; conditional)
2 Melitose <=> Sucrose + 1F-alpha-D-Galactosylraffinose (rxn00031; conditional)
O2 + 2 Choline => 2 H2O + 2 Betaine aldehyde (rxn00032; gapfilling)
O2 + 1,2-Bis(4-hydroxy-3-methoxyphenyl)ethylene => 2 Vanillin (rxn00034; conditional)
H2O + Digallate <=> H+ + 2 Gallate (rxn00040; conditional)
H2O + Lecanoric acid <=> H+ + 2 Orsellinate (rxn00041; conditional)
O2 + 2 Inosine => 2 H2O + 2 5'-Oxoinosine (rxn00042; conditional)
2 Bilirubin-glucuronoside <=> Bilirubin + Bilirubin-bisglucuronoside (rxn00045; conditional)
2 1-O-Sinapoyl-beta-D-glucose <=> D-Glucose + 1,2-Bis-O-sinapoyl-beta-D-glucoside (rxn00046; conditional)
4-(4-Deoxy-beta-D-gluc-4-enuronosyl)-D-galacturonate <=> 2 5-Dehydro-4-deoxy-D-glucuronate (rxn00047; gapfilling)
O2 + 2 H+ + 2 4-Imidazolone-5-propanoate => 2 Hydantoin-propionate (rxn00050; gapfilling)
O2 + 2 Prostaglandin H2 => 2 PGG2 (rxn00053; gapfilling)
3 S-Adenosyl-L-methionine <=> 4 H+ + 3 5-Methylthioadenosine + Nicotianamine (rxn00055; conditional)
2 H2O + ATP => 2 Phosphate + AMP + 3 H+ (rxn00061; conditional)
H2O + ATP + H+ => NH3 + ITP (rxn00064; spontaneous)
NAD + 2 CoA + H+ <=> NADH + CoA-disulfide (rxn00067; conditional)
NAD + 2 GSH <=> NADH + H+ + Oxidized glutathione (rxn00070; conditional)
ATP + NADH => NADPH + ADP + H+ (rxn00078; conditional)
NADPH + H2O2 + H+ <=> 2 H2O + NADP (rxn00084; conditional)
H2O + ADP + H+ <=> NH3 + IDP (rxn00093; conditional)
ATP + (6S)-6-beta-Hydroxy-1,4,5,6-tetrahydronicotinamide-adenine dinucleotide => NADH + ADP + Phosphate + H+ (rxn00099; conditional)
ATP + PPi + H+ <=> ADP + Triphosphate (rxn00104; gapfilling)
  requires: Polyphosphate kinase (EC 2.7.4.1)
AMP + UTP + H+ => ADP + UDP (rxn00118; conditional)
S-Adenosyl-L-methionine <=> 5-Methylthioadenosine + 2-Aminobutan-4-olide (rxn00129; conditional)
H2O + P1,P2-Bis(5'-adenosyl) triphosphate <=> ADP + AMP + H+ (rxn00135; gapfilling)
H2O + S-Adenosyl-homocysteine + H+ <=> NH3 + S-Inosyl-L-homocysteine (rxn00142; conditional)
H2O + H+ + 2,3-Diaminopropionate <=> 2 NH3 + Pyruvate (rxn00144; conditional)
H2O + H+ + O-Carbamoyl-L-serine => CO2 + 2 NH3 + Pyruvate (rxn00158; conditional)
H2O + Acetylpyruvate <=> Pyruvate + Acetate + H+ (rxn00233; conditional)
H2O + GDP-glucose <=> D-Glucose + GDP (rxn00243; conditional)
erythro-3-Hydroxy-L-aspartate <=> NH3 + Oxaloacetate (rxn00253; conditional)
O2 + L-Malate => H2O2 + Oxaloacetate (rxn00264; conditional)
  requires: Malate:quinone oxidoreductase (EC 1.1.5.4)
H2O + NAD + Glycine <=> NADH + NH3 + Glyoxalate + H+ (rxn00268; conditional)
H2O + NAD + N-(Carboxymethyl)-D-alanine <=> NADH + Pyruvate + Glycine + H+ (rxn00271; conditional)
H2O + NAD + Alanopine <=> NADH + Pyruvate + L-Alanine + H+ (rxn00280; conditional)
erythro-3-Hydroxy-L-aspartate <=> Glycine + Glyoxalate (rxn00335; conditional)
H2O + S-Succinylglutathione <=> Succinate + GSH + H+ (rxn00352; conditional)
H2O + L-Serine O-sulfate <=> NH3 + Pyruvate + Sulfate + H+ (rxn00382; conditional)
H2O + D-Glucose 6-sulfate <=> D-Glucose + Sulfate + H+ (rxn00384; conditional)
CTP => PPi + H+ + 3',5'-Cyclic CMP (rxn00413; conditional)
H2O + O2 + N6-Methyl-L-lysine => H2O2 + L-Lysine + Formaldehyde (rxn00434; conditional)
H2O + 2 H+ + Citrulline => CO2 + NH3 + Ornithine (rxn00465; conditional)
H2O + NADP + N5-(L-1-Carboxyethyl)-L-ornithine <=> NADPH + Pyruvate + Ornithine + H+ (rxn00466; conditional)
H2O + L-Tryptophanamide <=> NH3 + L-Tryptophan (rxn00481; conditional)
NADPH + O2 + 3-Oxopropionyl-CoA => H2O + NADP + H+ + Malonyl-CoA (rxn00535; gapfilling)
H2O + D-Fructose 2,6-bisphosphate => Phosphate + 2 H+ + D-fructose-6-phosphate (rxn00550; conditional)
H2O + Glycocyamine <=> Glycine + Urea (rxn00561; conditional)
H2O + N-Amidino-L-aspartate <=> L-Aspartate + Urea (rxn00563; conditional)
NADP + trans-1,2-Dihydrobenzene-1,2-diol <=> NADPH + H+ + Catechol (rxn00585; conditional)
S + Sulfite <=> H2S2O3 (rxn00625; gapfilling)
H2O + NAD + beta-Alanopine <=> NADH + Pyruvate + H+ + beta-Alanine (rxn00655; conditional)
H2O + 3-Guanidinopropanoate <=> Urea + beta-Alanine (rxn00662; conditional)
CoA + 2 H+ + beta-Alanine <=> H2O + beta-Alanyl-CoA (rxn00663; gapfilling)
Phosphate + Laminariaceae <=> D-Glucose + Glucose-1-phosphate (rxn00699; conditional)
H+ + Uracil 5-carboxylate => CO2 + Uracil (rxn00716; conditional)
ATP + Anthranilate => PPi + H+ + N-Adenylylanthranilate (rxn00721; conditional)
Erythrulose 1-phosphate <=> Formaldehyde + H+ + Glycerone-phosphate (rxn00746; conditional)
H2O + Glycerol 2-phosphate => Phosphate + H+ + Glycerol (rxn00766; conditional)
H2O + Biotin amide <=> NH3 + BIOT (rxn00794; conditional)
H2O + Oxaloacetate 4-methyl ester <=> Oxaloacetate + H+ + Methanol (rxn00845; conditional)
H2O + Methyl sulfate <=> Sulfate + H+ + Methanol (rxn00846; conditional)
H2O + 2 NAD + L-Histidinol <=> 2 NADH + 3 H+ + L-Histidine (rxn00859; conditional)
H2O + sn-glycero-3-Phospho-1-inositol <=> H+ + Glycerol-3-phosphate + L-Inositol (rxn00889; conditional)
H2O + NADP + L-Valine <=> NADPH + NH3 + H+ + 3-Methyl-2-oxobutanoate (rxn00901; conditional)
2-Dehydropantoate <=> Formaldehyde + 3-Methyl-2-oxobutanoate (rxn00905; conditional)
Acetate + H+ + Phenol <=> H2O + PACT (rxn00924; conditional)
H2O + N4-(Acetyl-beta-D-glucosaminyl)asparagine <=> N-Acetyl-D-glucosamine + L-Asparagine (rxn00936; conditional)
H2O + S-Ribosylhomocysteine <=> D-Ribose + Homocysteine (rxn00955; gapfilling)
Carboxymethyloxysuccinate <=> Fumarate + Glycolate (rxn00981; conditional)
ATP + Agmatine => ADP + 2 H+ + N4-Phosphoagmatine (rxn01030; conditional)
Urea + Agmatine <=> H2O + 1,4-Diguanidinobutane (rxn01031; conditional)
H2O + Benzoylagmatine <=> Agmatine + Benzoate (rxn01038; conditional)
H+ + L-Valine => CO2 + Isobutylamine (rxn01046; conditional)
ATP + CELB => ADP + H+ + cellobiose 6-phoshate (rxn01049; conditional)
O2 + CELB => H2O2 + Cellobiose-1,5-lactone (rxn01050; conditional)
CELB <=> D-Glucosyl-D-mannose (rxn01052; conditional)
H2O + (S)-2-O-Sulfolactate <=> Sulfate + H+ + L-Lactate (rxn01055; gapfilling)
H2O + Cholesteryl-beta-D-glucoside <=> D-Glucose + Cholesterol (rxn01065; conditional)
H2O + D-Glucurono-6,2-lactone <=> H+ + Glucuronate (rxn01082; conditional)
H2O + Isoflurophate <=> 2 H+ + F- + Diisopropyl phosphate (rxn01118; conditional)
NADP + 2-keto-3-deoxygluconate <=> NADPH + H+ + (4S,5S)-4,5-Dihydroxy-2,6-dioxohexanoate (rxn01125; conditional)
ADP + Thymidine <=> AMP + 2 H+ + dTMP (rxn01144; conditional)
AMP + Thymidine <=> Adenosine + dTMP (rxn01147; conditional)
KDO <=> Pyruvate + D-Arabinose (rxn01151; conditional)
H2O + NADP + N-Methyl-L-alanine <=> NADPH + Pyruvate + H+ + Methanamine (rxn01158; conditional)
H2O + N-Methyl-2-oxoglutaramate <=> 2-Oxoglutarate + Methanamine (rxn01161; conditional)
H2O + Methylguanidine <=> Urea + Methanamine (rxn01162; conditional)
ATP + CoA + Arachidonate => PPi + AMP + Arachidonyl-CoA (rxn01168; conditional)
H2O + D-Glucose 6-sulfate <=> Sulfate + H+ + beta-D-Glucose (rxn01170; gapfilling)
ADP + Phosphate + H+ + 10-Formyltetrahydrofolate <=> H2O + ATP + 5-Formyltetrahydrofolate (rxn01209; gapfilling)
Isopentenyldiphosphate + DMAPP => PPi + H+ + Neryl diphosphate (rxn01214; conditional)
H2O + Lactose-6-phosphate => Phosphate + LACT (rxn01228; gapfilling)
H2O + NAD + Tauropine <=> NADH + Pyruvate + H+ + Taurine (rxn01232; conditional)
NAD + Butyrate <=> NADH + H+ + 2-Butenoate (rxn01237; conditional)
UDP-glucose + H+ + Niacin <=> UDP + N-Glucosylnicotinate (rxn01263; conditional)
Glycine + Niacin <=> H2O + Nicotinurate (rxn01264; gapfilling)
H2O + 2-Phospho-D-glycerate => Phosphate + Glycerate (rxn01282; conditional)
NAD + L-Arabinose <=> NADH + H+ + L-Arabinono-1,5-lactone (rxn01288; gapfilling)
L-threo-3-Phenylserine <=> Glycine + Benzaldehyde (rxn01295; conditional)
H2O + N-Acetyl-O-acetylneuraminate <=> Acetate + H+ + Neu5Ac (rxn01321; conditional)
2 NADP + Tetrahydrobiopterin <=> 2 NADPH + 2 H+ + Biopterin (rxn01323; conditional)
NADP + D-glucitol 6-phosphate <=> NADPH + H+ + D-mannose-6-phosphate (rxn01328; conditional)
CTP + Sedoheptulose7-phosphate => H+ + CDP + Sedoheptulose 1,7-bisphosphate (rxn01346; gapfilling)
UTP + Sedoheptulose7-phosphate => UDP + H+ + Sedoheptulose 1,7-bisphosphate (rxn01347; gapfilling)
Acetyl-CoA + H2S => CoA + Thioacetate (rxn01349; conditional)
NADP + S-Dihydroorotate <=> NADPH + H+ + Orotate (rxn01359; conditional)
H2O + Phosphocreatine => Phosphate + Creatine (rxn01372; conditional)
ATP + Kanamycin A => ADP + Kanamycin 3'-phosphate (rxn01378; conditional)
UDP-glucose + Pyridoxol <=> UDP + 5'-O-beta-D-Glucosylpyridoxine (rxn01399; conditional)
NAD + D-Carnitine <=> NADH + H+ + 3-Dehydrocarnitine (rxn01407; conditional)
H2O + L-Carnitinamide <=> NH3 + Carnitine (rxn01408; conditional)
NADP + Sphingoid <=> NADPH + H+ + 3-Ketosphingosine (rxn01412; gapfilling)
NADH + H+ + 2-Oxoadipate <=> NAD + 2-Hydroxyadipate (rxn01417; conditional)
H+ + Lipoamide + 2-Oxoadipate => CO2 + S-Glutaryldihydrolipoamide (rxn01424; gapfilling)
H+ + D-Galacturonate <=> H2O + D-Galacturonolactone (rxn01458; gapfilling)
Geranyldiphosphate => PPi + H+ + Terpinolene (rxn01472; conditional)
L-Dopa <=> NH3 + Caffeate (rxn01498; gapfilling)
UDP-glucose + Sterol <=> UDP + Sterol 3-beta-D-glucoside (rxn01525; conditional)
Retinal <=> 11-cis-Retinal (rxn01532; conditional)
ATP + Xylitol => ADP + Xylitol 5-phosphate (rxn01540; conditional)
2 H2O + Malonylurea <=> Urea + Malonate (rxn01542; gapfilling)
O2 + H+ + Quercetin => CO + 2-Protocatechoylphloroglucinolcarboxylate (rxn01555; conditional)
H2O + N-D-Ribosylpyrimidine <=> H+ + D-Ribose + Pyrimidine (rxn01563; conditional)
NADPH + O2 + H+ + L-Menthol => H2O + NADP + p-Menthane-3,8-diol (rxn01567; conditional)
UDP-glucose + L-Menthol <=> UDP + (-)-Menthyl O-beta-D-glucoside (rxn01568; conditional)
Quinate + Feruloyl-CoA => CoA + O-Feruloylquinate (rxn01572; conditional)
L-Valine + 3MOP <=> 3-Methyl-2-oxobutanoate + L-Isoleucine (rxn01577; conditional)
NADP + Pregnenolone <=> NADPH + H+ + Progesterone (rxn01587; gapfilling)
ATP + Streptomycin => PPi + H+ + 3''-Adenylylstreptomycin (rxn01594; conditional)
ATP + Streptomycin => ADP + Streptomycin 3''-phosphate (rxn01595; conditional)
(1-Hydroxycyclohexan-1-yl)acetyl-CoA <=> Acetyl-CoA + H+ + Cyclohexanone (rxn01599; conditional)
trans-Aconitate <=> cis-Aconitate (rxn01606; conditional)
NAD + Mevalonic acid <=> NADH + Mevaldate (rxn01608; conditional)
NADP + Mevalonic acid <=> NADPH + Mevaldate (rxn01609; conditional)
UDP-glucose + H+ + (E)-Cinnamate <=> UDP + trans-Cinnamoyl beta-D-glucoside (rxn01614; conditional)
NADP + 1,2-Propanediol <=> NADPH + H+ + L-Lactaldehyde (rxn01617; conditional)
H2O + L-5-Carboxymethylhydantoin <=> H+ + N-Carbamoyl-L-aspartate (rxn01638; conditional)
Phosphate + N-D-Ribosylpyrimidine <=> H+ + Pyrimidine + Ribose 1-phosphate (rxn01650; conditional)
D-threo-Isocitric acid <=> D-erythro-Isocitric acid (rxn01665; conditional)
H2O + Nebularine <=> D-Ribose + Purine (rxn01683; conditional)
Phosphate + Nebularine <=> Purine + Ribose 1-phosphate (rxn01684; conditional)
H2O + H+ + Urethane => CO2 + NH3 + Ethanol (rxn01698; conditional)
CELB + Chinone <=> Quinol + Cellobiose-1,5-lactone (rxn01700; conditional)
Retinol <=> 11-cis-Retinol (rxn01703; conditional)
NADP + Shikimate <=> NADPH + H+ + 5-Dehydroshikimate (rxn01741; gapfilling)
NADPH + O2 + Questin => NADP + Demethylsulochrin (rxn01744; conditional)
H2O + D-Xylono-1,4-lactone <=> H+ + D-Xylonate (rxn01752; conditional)
ATP + Phycite => ADP + D-Erythritol 4-phosphate (rxn01754; conditional)
NADP + Phycite <=> NADPH + H+ + D-Erythrulose (rxn01755; gapfilling)
H2O + Quercitrin <=> H+ + Quercetin + L-Rhamnose (rxn01760; conditional)
3 H+ + 3 Malonyl-CoA + Benzoyl-CoA => 4 CoA + 3 CO2 + 2,4,6-Trihydroxybenzophenone (rxn01770; conditional)
NADPH + O2 + 2 H+ + Benzoyl-CoA => H2O + NADP + 3-Hydroxybenzoyl-CoA (rxn01771; conditional)
NAD + D-Mannonate <=> NADH + H+ + D-Mannuronate (rxn01776; conditional)
NADP + D-Mannonate <=> NADPH + H+ + D-Mannuronate (rxn01777; conditional)
NADP + Hexadecanal <=> NADPH + H+ + 2-trans-Hexadecenal (rxn01782; conditional)
Malonyl-CoA + D-Tryptophan => CoA + H+ + N2-Malonyl-D-tryptophan (rxn01798; conditional)
NADPH + H+ + Testosterone <=> NADP + Androstenediol (rxn01810; gapfilling)
NADPH + O2 + H+ + Testosterone => H2O + NADP + 19-Hydroxytestosterone (rxn01811; gapfilling)
H2O + Trimetaphosphate <=> Triphosphate (rxn01813; conditional)
NADH + O2 + H+ + 3-Hydroxyphenylacetate => H2O + NAD + Homogentisate (rxn01821; conditional)
NAD + Lactaldehyde <=> NADH + H+ + 2-Oxopropanal (rxn01835; conditional)
NADH + O2 + H+ + Toluol => H2O + NAD + Phenylcarbinol (rxn01852; gapfilling)
H2O + H+ + N-CBZ-glycine => CO2 + Glycine + Phenylcarbinol (rxn01853; conditional)
H2O + H+ + N(alpha)-Benzyloxycarbonyl-L-leucine => CO2 + L-Leucine + Phenylcarbinol (rxn01854; conditional)
NAD + Cyclopentanol <=> NADH + H+ + Cyclopentanone (rxn01855; conditional)
H2O + NAD + (CH3)3N <=> NADH + 2 H+ + (CH3)3NO (rxn01861; conditional)
S-Adenosyl-L-methionine + Methyl sulfide <=> S-Adenosyl-homocysteine + Trimethylsulfonium (rxn01874; conditional)
NAD + Dinoprostone <=> NADH + H+ + (5Z,13E)-11alpha-Hydroxy-9,15-dioxoprost-13-enoate (rxn01880; conditional)
H2O + 2-Deoxy-D-glucose 6-phosphate => Phosphate + H+ + 2-Deoxy-D-glucose (rxn01883; conditional)
  requires: 2-deoxyglucose-6-phosphate hydrolase (EC 3.1.3.68)
H2O + N-Acylneuraminate 9-phosphate => Phosphate + H+ + N-Acylneuraminate (rxn01890; conditional)
NADP + Coprostan-3-one <=> NADPH + H+ + Cholestenone (rxn01900; conditional)
NADP + 5alpha-Cholestan-3-one <=> NADPH + H+ + Cholestenone (rxn01901; conditional)
Styrene oxide <=> alpha-Tolualdehyde (rxn01904; conditional)
H2O + Glycerol 1,2-cyclic phosphate <=> H+ + Glycerol-3-phosphate (rxn01916; gapfilling)
H+ + 2-Dehydro-D-gluconate <=> H2O + 2-Dehydro-D-glucono-1,5-lactone (rxn01922; gapfilling)
ATP + H+ + 2-Phospho-D-glycerate => ADP + DPG (rxn01926; conditional)
NADP + PGF2a <=> NADPH + H+ + Prostaglandin D2 (rxn01942; conditional)
Phosphate + N-Acetyl-D-mannosamine <=> H2O + N-Acetylmannosamine 6-phosphate (rxn01952; conditional)
NADPH + O2 + H+ + 4-Hydroxybenzyl cyanide => H2O + NADP + 4-Hydroxymandelonitrile (rxn01954; conditional)
H2O + Deoxynucleoside 3'-phosphate => Phosphate + H+ + Deoxynucleoside (rxn01988; conditional)
NAD + Cholate <=> NADH + H+ + 3alpha,12alpha-Dihydroxy-7-oxo-5beta-cholanate (rxn02012; conditional)
NADP + Cholate <=> NADPH + H+ + 3alpha,7alpha-Dihydroxy-12-oxo-5beta-cholanate (rxn02013; conditional)
Cholate <=> H2O + 3alpha,12alpha-Dihydroxy-5beta-chol-6-enoate (rxn02016; gapfilling)
NADP + Hg <=> NADPH + H+ + Hg2+ (rxn02021; conditional)
  requires: Mercuric ion reductase (EC:1.16.1.1)
H2O2 + 2 H+ + 2 I- <=> 2 H2O + I2 (rxn02022; conditional)
(R)-10-Hydroxystearate <=> H2O + Oleate (rxn02023; conditional)
H2O + H+ + Pterin <=> NH3 + Lumazine (rxn02024; conditional)
NADPH + H+ + Cortisol <=> NADP + 11beta,17alpha,21-Trihydroxypregnenolone (rxn02040; gapfilling)
ATP + D-Hexose => ADP + D-Hexose 6-phosphate (rxn02042; conditional)
S-Adenosyl-L-methionine + Pyridine <=> S-Adenosyl-homocysteine + N-Methylpyridinium (rxn02054; conditional)
S-Adenosyl-L-methionine + Bergaptol <=> S-Adenosyl-homocysteine + H+ + Bergapten (rxn02068; conditional)
NADP + 4,5alpha-Dihydrocortisone <=> NADPH + H+ + Cortisone (rxn02069; conditional)
NAD + D-Iditol <=> NADH + H+ + D-Sorbose (rxn02073; conditional)
Flavanone <=> 2'-Hydroxychalcone (rxn02075; conditional)
Sinapoyl-CoA + Glucarate => CoA + O-Sinapoylglucarate (rxn02076; conditional)
H2O + Phloretin <=> H+ + Phloretate + Phloroglucinol (rxn02077; conditional)
NADP + Scytalone <=> NADPH + H+ + 1,3,6,8-Naphthalenetetrol (rxn02079; conditional)
Scytalone <=> H2O + 1,3,8-Naphthalenertriol (rxn02080; conditional)
H2O + NADP + (+)-Medicarpin <=> NADPH + H+ + Vestitone (rxn02086; gapfilling)
H2O + Valeramide <=> NH3 + Valerate (rxn02105; conditional)
H2O + NAD + 2-Propyn-1-al <=> NADH + 2 H+ + Propynoate (rxn02106; conditional)
H2O + Aspirin <=> Acetate + H+ + SALC (rxn02108; conditional)
NAD + Borneol <=> NADH + H+ + (-)-Camphor (rxn02111; conditional)
UDP-glucose + 4-Coumarate <=> UDP + 4-O-beta-D-Glucosyl-4-hydroxycinnamate (rxn02117; conditional)
NADH + O2 + H+ + Naphthalene => NAD + trans-1,2-Dihydronaphthalene-1,2-diol (rxn02124; gapfilling)
NAD + Tartronic acid <=> NADH + H+ + Oxomalonate (rxn02126; conditional)
NADP + 7,8-Dihydrobiopterin <=> NADPH + H+ + Sepiapterin (rxn02132; conditional)
S-Adenosyl-L-methionine + Xanthotoxol <=> S-Adenosyl-homocysteine + H+ + Methoxsalen (rxn02136; conditional)
H2O + 2 NADP + dTDPglucose <=> 2 NADPH + 3 H+ + dTDP-D-glucuronate (rxn02137; gapfilling)
dTDPglucose <=> dTDP-galactose (rxn02138; conditional)
H2O + Chlorogenate <=> H+ + Quinate + Caffeate (rxn02149; conditional)
Glucarate + Chlorogenate <=> Quinate + 2-O-Caffeoylglucarate (rxn02150; conditional)
NAD + (R)-2-Hydroxystearate <=> NADH + H+ + 2-Oxostearate (rxn02163; conditional)
NAD + (S)-2-Hydroxystearate <=> NADH + H+ + 2-Oxostearate (rxn02164; conditional)
NADPH + H+ + Cinnamaldehyde <=> NADP + Styrylcarbinol (rxn02189; conditional)
H2O + 3'-Ribonucleotide => Phosphate + H+ + Ribonucleoside (rxn02195; conditional)
(2R,3S)-2,3-Dimethylmalate <=> H2O + Dimethylmaleic acid (rxn02203; gapfilling)
UTP + L-Arabinose 1-phosphate => PPi + H+ + UDP-L-arabinose (rxn02208; gapfilling)
H2O + ATP + L-2-Aminoadipate => 2 Phosphate + H+ + alpha-Aminoadipoyl-C6-AMP (rxn02225; gapfilling)
HCN + Mercaptopyruvate <=> Pyruvate + H+ + Thiocyanate (rxn02230; conditional)
NADP + beta D-Galactose <=> NADPH + H+ + 3-Keto-beta-D-galactose (rxn02233; gapfilling)
Pyrazole + O-Acetyl-L-serine <=> Acetate + H+ + beta-Pyrazol-1-ylalanine (rxn02248; conditional)
2 H+ + Hexose + Phosphoramidate <=> NH3 + alpha-D-Hexose 1-phosphate (rxn02255; conditional)
NADP + (R)-Pantolactone <=> NADPH + H+ + 2-Dehydropantolactone (rxn02259; conditional)
ADP + Phosphate + 3-Hydroxypropanoyl-CoA <=> ATP + CoA + H+ + Hydracrylic acid (rxn02260; conditional)
NAD + 2-Methylbutyryl-CoA <=> NADH + H+ + Tiglyl-CoA (rxn02267; conditional)
NAD + CoA + 3MOP <=> NADH + CO2 + 2-Methylbutyryl-CoA (rxn02269; conditional)
NAD + 3beta-Hydroxy-delta5-steroid <=> NADH + H+ + 3-Oxo-delta5-steroid (rxn02272; conditional)
H2O + Dihydroresorcinol <=> H+ + 5-Oxohexanoate (rxn02298; conditional)
NAD + 16alpha-Hydroxysteroid <=> NADH + H+ + 16-Oxosteroid (rxn02307; conditional)
NADP + 16alpha-Hydroxysteroid <=> NADPH + H+ + 16-Oxosteroid (rxn02308; conditional)
16alpha-Hydroxysteroid <=> 16beta-Hydroxysteroid (rxn02309; conditional)
S-Adenosyl-L-methionine + 11-O-Demethyl-17-O-deacetylvindoline <=> S-Adenosyl-homocysteine + H+ + Deacetylvindoline (rxn02310; conditional)
Urea + 2-Oxo-5-aminovalerate <=> H2O + 2-Oxo-5-guanidinopentanoate (rxn02327; gapfilling)
H2O + 3',5'-Cyclic nucleotide <=> Nucleoside 5'-phosphate (rxn02334; conditional)
NADPH + O2 + H+ + 2-Hydroxycyclohexan-1-one => H2O + NADP + 6-Hydroxyhexan-6-olide (rxn02349; conditional)
ATP + DPG => ADP + Phosphate + H+ + cDPG (rxn02362; conditional)
  requires: Cyclic 2,3-diphosphoglycerate-synthetase
Provitamin D3 <=> Vitamin D3 (rxn02372; gapfilling)
NADP + Vermelone <=> NADPH + H+ + 1,3,8-Naphthalenertriol (rxn02381; conditional)
NAD + 17alpha,20alpha-Dihydroxypregn-4-en-3-one <=> NADH + H+ + 17alpha-Hydroxyprogesterone (rxn02383; gapfilling)
NADP + 17alpha-Hydroxypregnenolone <=> NADPH + H+ + 17alpha-Hydroxyprogesterone (rxn02386; gapfilling)
H2O + sn-glycero-3-Phospho-1-inositol <=> H+ + Glycerol + Inositol 1-phosphate (rxn02389; conditional)
H2O + D-myo-Inositol 1,2-cyclic phosphate <=> H+ + Inositol 1-phosphate (rxn02390; conditional)
3-Lysolecithin <=> 2-Lysolecithin (rxn02391; conditional)
NADPH + O2 + H+ + N,N-Dimethylaniline => H2O + NADP + N,N-Dimethylaniline N-oxide (rxn02398; conditional)
NADP + 1-Palmitoylglycerol 3-phosphate <=> NADPH + Palmitoylglycerone phosphate (rxn02410; conditional)
Octopamine => NH3 + 4-Hydroxyphenylacetaldehyde (rxn02411; conditional)
  requires: octopamine dehydratase (EC 4.2.1.87)
1-(4-Hydroxyphenyl)-2-(methylamino)ethanol <=> Methanamine + 4-Hydroxyphenylacetaldehyde (rxn02412; conditional)
CTP + N-Methylethanolamine phosphate => PPi + CDP-N-methylethanolamine (rxn02421; conditional)
H2O + L-methylmalonyl-CoA => CoA + H+ + Methylmalonate (rxn02425; conditional)
ATP + Dihydrostreptomycin 6-phosphate => ADP + Dihydrostreptomycin 3'alpha,6-bisphosphate (rxn02436; conditional)
NADPH + O2 + 17alpha-Hydroxypregnenolone => H2O + NADP + Acetate + DHA (rxn02443; conditional)
H2O + N4-(Acetyl-beta-D-glucosaminyl)asparagine <=> L-Aspartate + H+ + N-Acetyl-beta-D-glucosaminylamine (rxn02452; conditional)
H2O + 2',3'-Cyclic nucleotide <=> Nucleoside 2'-phosphate (rxn02453; conditional)
H2O + 2',3'-Cyclic nucleotide <=> Nucleoside 3'-phosphate (rxn02454; conditional)
NAD + 3-(3,5-Diiodo-4-hydroxyphenyl)lactate <=> NADH + H+ + 3,5-Diiodo-4-hydroxyphenylpyruvate (rxn02459; conditional)
H2O + 1,8-Diazacyclotetradecane-2,9-dione <=> N-(6-Aminohexanoyl)-6-aminohexanoate (rxn02468; conditional)
NADP + 2,6-Dioxo-6-phenylhexanoate <=> NADPH + H+ + 2,6-Dioxo-6-phenylhexa-3-enoate (rxn02479; conditional)
O2 + 1-Hydroxy-2-naphthoate => H+ + trans-2'-Carboxybenzalpyruvate (rxn02482; conditional)
NAD + 1-Acyl-2-oleoyl-sn-glycero-3-phosphocholine <=> NADH + H+ + 1-Acyl-2-linoleoyl-sn-glycero-3-phosphocholine (rxn02486; conditional)
NADH + O2 + H+ + 1-Acyl-2-oleoyl-sn-glycero-3-phosphocholine => H2O + NAD + 1-Acyl-2-[(S)-12-hydroxyoleoyl]-sn-glycero-3-phosphocholine (rxn02487; conditional)
H2O + D-Galactosyl-D-galactosyl-D-glucosyl-N-acylsphingosine <=> Galactose + LacCer (rxn02492; gapfilling)
NADP + 3alpha,7alpha,12beta-Trihydroxy-5beta-cholanate <=> NADPH + H+ + 3alpha,7alpha-Dihydroxy-12-oxo-5beta-cholanate (rxn02498; conditional)
NAD + Sequoyitol <=> NADH + H+ + D-5-O-Methyl-2,3,5/4,6-pentahydroxycyclohexanone (rxn02500; conditional)
NADP + D-Pinitol <=> NADPH + H+ + D-5-O-Methyl-2,3,5/4,6-pentahydroxycyclohexanone (rxn02501; conditional)
NAD + 5beta-Cholestane-3alpha,7alpha,12alpha,26-tetrol <=> NADH + H+ + 3alpha,7alpha,12alpha-Trihydroxy-5beta-cholestan-26-al (rxn02506; conditional)
H2O + 4-Deoxy-beta-D-gluc-4-enuronosyl-(1,3)-N-acetyl-D-galactosamine 4-sulfate <=> Sulfate + H+ + 4-Deoxy-beta-D-gluc-4-enuronosyl-(1,3)-N-acetyl-D-galactosamine (rxn02511; conditional)
H2O + 4-Deoxy-beta-D-gluc-4-enuronosyl-(1,3)-N-acetyl-D-galactosamine 6-sulfate <=> Sulfate + H+ + 4-Deoxy-beta-D-gluc-4-enuronosyl-(1,3)-N-acetyl-D-galactosamine (rxn02512; conditional)
NADP + PGI2 <=> NADPH + H+ + (5Z,13E)-6,9alpha-Epoxy-11alpha-hydroxy-15-oxoprosta-5,13-dienoate (rxn02513; conditional)
H2O + DMAPP => PPi + H+ + Prenol (rxn02524; conditional)
UDP-glucose + CH3-N(O)=N-CH2OH <=> UDP + Cycasin (rxn02530; conditional)
UDP-glucose + Daphnetin <=> UDP + Daphnin (rxn02531; conditional)
UDP-glucose + Saligenin <=> UDP + Salicin (rxn02538; conditional)
H+ + Tropine + Tropate <=> H2O + Daturine (rxn02543; gapfilling)
NADP + 2-Propen-1-ol <=> NADPH + H+ + Propenal (rxn02549; conditional)
UDP-glucose + Alizarin <=> UDP + 1-Hydroxy-2-(beta-D-glucosyloxy)-9,10-anthraquinone (rxn02550; conditional)
H2O + N-Feruloylglycine <=> Glycine + Ferulate (rxn02555; conditional)
NAD + Indan-1-ol <=> NADH + H+ + Indanone (rxn02558; conditional)
NADP + Indan-1-ol <=> NADPH + H+ + Indanone (rxn02559; conditional)
NADP + L-Xylose <=> NADPH + H+ + L-Xylono-1,4-lactone (rxn02560; conditional)
2 H2O + Ricinine <=> NH3 + 3-Carboxy-4-methoxy-N-methyl-2-pyridone (rxn02567; conditional)
3 H2O + 4 NADP + Selenide <=> 4 NADPH + 2 H+ + Selenite (rxn02570; gapfilling)
ATP + Viomycin => ADP + H+ + O-Phosphoviomycin (rxn02576; conditional)
H2O + Cetraxate benzyl ester <=> H+ + Phenylcarbinol + Cetraxate (rxn02579; conditional)
H2O + Galactosylglycerol <=> Glycerol + Galactose (rxn02581; conditional)
H2O + N-Methylhexanamide <=> Methanamine + Hexanoate (rxn02584; conditional)
Kievitone hydrate <=> H2O + Kievitone (rxn02586; conditional)
  requires: kievitone hydratase (EC 4.2.1.95)
2 H2O + Evodin <=> 2 H+ + Limonoate (rxn02588; gapfilling)
ATP + CoA + Phytanate => PPi + AMP + Phytanoyl-CoA (rxn02594; conditional)
S-Adenosyl-L-methionine + O-Demethylpuromycin <=> S-Adenosyl-homocysteine + H+ + Puromycin (rxn02595; conditional)
NADH + O2 + Taxifolin => H2O + NAD + 2,3-Dihydrogossypetin (rxn02599; conditional)
NADPH + O2 + Taxifolin => H2O + NADP + 2,3-Dihydrogossypetin (rxn02600; conditional)
Mandelonitrile + Vicianose <=> H2O + (R)-Vicianin (rxn02604; conditional)
NADP + Coformycin <=> NADPH + H+ + 8-Oxocoformycin (rxn02606; conditional)
D-Fuconate <=> H2O + 2-Dehydro-3-deoxy-D-fuconate (rxn02608; conditional)
5alpha-Ergosta-7,22-diene-3beta,5-diol <=> H2O + Ergosterol (rxn02612; conditional)
Ergosterol <=> Vitamin D2 (rxn02613; gapfilling)
UDP-glucose + Gibberellin <=> UDP + Gibberellin 2-O-beta-D-glucoside (rxn02614; conditional)
H2O + 2,1' dianhydride <=> Inulobiose (rxn02615; conditional)
NADPH + O2 + H+ + Albendazole => H2O + NADP + Albendazole S-oxide (rxn02635; conditional)
NADP + Chlordecone alcohol <=> NADPH + H+ + Kepone (rxn02637; conditional)
(24R,28R)-Fucosterol epoxide <=> Acetaldehyde + Desmosterol (rxn02643; conditional)
H+ + Octadecanal <=> CO + Heptadecane (rxn02647; conditional)
2 HCN + Homocystine <=> H+ + Homocysteine + Thiocyanate + 2-Amino-4-cyanobutanoic acid (rxn02648; gapfilling)
S-Adenosyl-L-methionine + Isoorientin <=> S-Adenosyl-homocysteine + H+ + Isoscoparin (rxn02649; conditional)
H2O + NAD + (2S)-2-{[1-(R)-Carboxyethyl]amino}pentanoate <=> NADH + Pyruvate + H+ + L-Norvaline (rxn02650; conditional)
CoA + H+ + (2S,3S)-2-Hydroxytridecane-1,2,3-tricarboxylate <=> H2O + Oxaloacetate + Lauroyl-CoA (rxn02652; conditional)
O2 + 2 H+ + Rifamycin B => H2O2 + Rifamycin O (rxn02653; conditional)
H2O + Stipitatonate => CO2 + H+ + Stipitatate (rxn02656; conditional)
NAD + (+)-cis-Sabinol <=> NADH + H+ + (+)-Sabinone (rxn02659; conditional)
S-Adenosyl-L-methionine + 2-Iodophenol <=> S-Adenosyl-homocysteine + H+ + 2-Iodophenol methyl ether (rxn02660; conditional)
H+ + 3-Oxododecanoate => CO2 + 2-Undecanone (rxn02661; conditional)
NADP + 7beta-Hydroxysteroid <=> NADPH + H+ + 7-Oxosteroid (rxn02665; conditional)
NADH + H+ + Asparagusate <=> NAD + 3-Mercapto-2-mercaptomethylpropanoate (rxn02668; conditional)
NAD + 23,24-Dihydrocucurbitacin <=> NADH + H+ + Cucurbitacin (rxn02670; conditional)
NADP + 23,24-Dihydrocucurbitacin <=> NADPH + H+ + Cucurbitacin (rxn02671; conditional)
Cycloartenol <=> Zymosterol + Propene (rxn02672; gapfilling)
ATP + D-Hamamelose => ADP + D-Hamamelose 2(1)-phosphate (rxn02673; conditional)
ATP + Hygromycin B => ADP + 7''-O-Phosphohygromycin (rxn02674; conditional)
ATP + Romicil => ADP + H+ + Oleandomycin 2'-O-phosphate (rxn02682; conditional)
H2O + Nonane-4,6-dione <=> H+ + Butyrate + 2-Pentanone (rxn02683; conditional)
Isopiperitenone <=> Piperitenone (rxn02684; conditional)
NAD + 5,12-Dihydroxanthommatin <=> NADH + H+ + Xanthommatin (rxn02686; conditional)
NAD + (R)-Mandelate <=> NADH + H+ + Benzoylformate (rxn02687; conditional)
NAD + (S)-Mandelate <=> NADH + H+ + Benzoylformate (rxn02689; gapfilling)
2 DMAPP + Aspulvinone E => 2 PPi + 2 H+ + Aspulvinone H (rxn02693; conditional)
H2O + H+ + Blasticidin S <=> NH3 + Deaminohydroxyblasticidin S (rxn02694; conditional)
H2O + Diketopiperazine <=> Glycylglycine (rxn02700; conditional)
NADPH + O2 + H+ + Indolelactate => H2O + NADP + 6-Hydroxyindolelactate (rxn02701; gapfilling)
ATP + Volemulose => ADP + Sedoheptulose 1-phosphate (rxn02703; conditional)
NADP + (2S)-Flavan-4-ol <=> NADPH + H+ + (2S)-Flavanone (rxn02709; conditional)
CoA + H+ + (3S,4S)-3-Hydroxytetradecane-1,3,4-tricarboxylate <=> H2O + 2-Oxoglutarate + Lauroyl-CoA (rxn02721; conditional)
NAD + Leukotriene B4 <=> NADH + H+ + 12-Keto-LTB4 (rxn02724; gapfilling)
NADP + Leukotriene B4 <=> NADPH + H+ + 12-Keto-LTB4 (rxn02725; gapfilling)
H2O + Leukotriene C4 <=> L-Glutamate + LTD4 (rxn02727; conditional)
NADPH + H+ + UDP-4-oxo-6-deoxy-D-glucose <=> NADP + UDP-L-rhamnose (rxn02735; gapfilling)
NAD + 1,2-Dihydrosantonin <=> NADH + H+ + alpha-Santonin (rxn02738; conditional)
NADP + 1,2-Dihydrosantonin <=> NADPH + H+ + alpha-Santonin (rxn02739; conditional)
H2O + 1-Methyladenosine <=> D-Ribose + 1-Methyladenine (rxn02741; conditional)
NAD + 10-Hydroxydecanoate <=> NADH + H+ + 10-Oxodecanoate (rxn02742; conditional)
H+ + 3MOP => CO2 + 2-Methylbutanal (rxn02748; conditional)
NADP + 3-Nitropropanoate <=> NADPH + H+ + 3-Nitroacrylate (rxn02753; conditional)
H2O + Glycyrrhizin <=> Enoxolone + 1,2-beta-D-Glucuronosyl-D-glucuronate (rxn02755; conditional)
NADP + 3-Methyloxindole <=> NADPH + H+ + 3-Methyleneoxindole (rxn02763; conditional)
S-Adenosyl-L-methionine + 6-Hydroxymellein <=> S-Adenosyl-homocysteine + H+ + 6-Methoxymellein (rxn02765; conditional)
H2O + Xanthurenate <=> 4-(2-Amino-3-hydroxyphenyl)-2,4-dioxobutanoate (rxn02780; gapfilling)
NAD + 2-Butyne-1,4-diol <=> NADH + H+ + 4-Hydroxy-2-butynal (rxn02785; conditional)
Sinapoyl-CoA + Tartronic acid => CoA + Sinapoyltartronate (rxn02787; conditional)
H2O + 3-(ADP)-2-phosphoglycerate => Phosphate + H+ + 3-(ADP)-glycerate (rxn02790; conditional)
ATP + H+ + Isobutyrate => ADP + 2-Methylpropionyl phosphate (rxn02812; conditional)
CO2 + 4-Guanidinobutanal <=> H+ + 2-Oxoarginine (rxn02817; gapfilling)
Benzyl thiocyanate <=> Benzyl isothiocyanate (rxn02818; conditional)
H2O + Digalactosylceramide <=> Galactose + Cerebroside (rxn02822; gapfilling)
S-Adenosyl-L-methionine + Phenylethanolamine <=> S-Adenosyl-homocysteine + H+ + N-Methylphenylethanolamine (rxn02833; conditional)
H2O + NAD + 2-Acetamidofluorene <=> NADH + H+ + N-Hydroxy-2-acetamidofluorene (rxn02839; conditional)
H2O + NADP + 2-Acetamidofluorene <=> NADPH + H+ + N-Hydroxy-2-acetamidofluorene (rxn02840; conditional)
NAD + 2-Deoxy-D-gluconate <=> NADH + H+ + 3-Dehydro-2-deoxy-D-gluconate (rxn02842; conditional)
  requires: 2-deoxy-D-gluconate 3-dehydrogenase (EC 1.1.1.125)
Malonyl-CoA + 3,4-Dichloroaniline => CoA + N-(3,4-Dichlorophenyl)-malonamate (rxn02843; conditional)
H2O + 4-Acetamidobutanoyl-CoA <=> Acetate + 4-Aminobutanoyl-CoA (rxn02847; conditional)
2 NADP + (+/-)-trans-Acenaphthene-1,2-diol <=> 2 NADPH + 2 H+ + Acenaphthoquinone (rxn02850; conditional)
O-Acetyl-L-serine + 3,4-Dihydroxypyridine <=> Acetate + 2 H+ + 3-(3,4-Dihydroxypyridin-1-yl)-L-alanine (rxn02862; conditional)
NADP + 3alpha-Hydroxyglycyrrhetinate <=> NADPH + H+ + 3-Oxoglycyrrhetinate (rxn02868; conditional)
(3Z)-Dodecenoyl-CoA <=> H+ + (2E)-Dodecenoyl-CoA (rxn02869; conditional)
H2O + Penicillin G <=> PACT + 6-Aminopenicillanate (rxn02871; conditional)
NADP + Ethyl (R)-3-hydroxyhexanoate <=> NADPH + H+ + Ethyl butyrylacetate (rxn02872; conditional)
NADP + Ethyl (S)-3-hydroxyhexanoate <=> NADPH + H+ + Ethyl butyrylacetate (rxn02873; conditional)
UDP-glucose + Hydroxyanthraquinone <=> UDP + Glucosyloxyanthraquinone (rxn02874; conditional)
H2O + N-Acetylmuramoyl-Ala <=> L-Alanine + N-Acetyl-D-muramoate (rxn02875; conditional)
H2O + Bz-Arg-p-nitroanilide <=> H+ + p-Nitroaniline + N-Benzoyl-D-arginine (rxn02876; conditional)
H2O + Phorbol-12,13-dibutyrate <=> H+ + Butyrate + Phorbol 13-butanoate (rxn02879; conditional)
UDP-glucose + 13-Hydroxydocosanoate <=> UDP + 13-beta-D-Glucosyloxydocosanoate (rxn02880; conditional)
H+ + 5-Carboxy-2-oxohept-3-enedioate => CO2 + 2-Oxohept-3-enedioate (rxn02884; conditional)
H+ + 3-Hydroxy-L-glutamate => CO2 + GABOB (rxn02886; conditional)
2 H2O + 4-Chlorobenzyl cyanide <=> NH3 + 4-Chlorophenylacetate (rxn02891; conditional)
H2O + 4-Methylumbelliferyl acetate <=> Acetate + H+ + Hymecromone (rxn02892; conditional)
Tetrahydroxypteridine <=> H+ + Xanthine-8-carboxylate (rxn02902; conditional)
Geranylgeranyl diphosphate + sn-Glyceryl phosphate => PPi + H+ + sn-3-O-(Geranylgeranyl)glycerol 1-phosphate (rxn02903; gapfilling)
(S)-4-Hydroxymandelate <=> (R)-4-Hydroxymandelate (rxn02904; conditional)
NADP + 21-Hydroxypregnenolone <=> NADPH + H+ + DOC (rxn02906; gapfilling)
16alpha-Hydroxyprogesterone <=> H2O + 16-Dehydroprogesterone (rxn02908; conditional)
H2O + 2-Carboxy-D-arabinitol 1-phosphate => Phosphate + H+ + 2-Carboxy-D-arabinitol (rxn02909; conditional)
S-Adenosyl-L-methionine + Isobutyraldehyde oxime <=> S-Adenosyl-homocysteine + H+ + 2-Methylpropanal O-methyloxime (rxn02910; conditional)
NAD + (S)-3-(Imidazol-5-yl)lactate <=> NADH + H+ + Imidazole pyruvate (rxn02923; conditional)
NADP + (S)-3-(Imidazol-5-yl)lactate <=> NADPH + H+ + Imidazole pyruvate (rxn02924; conditional)
H2O + Dioctyl phthalate <=> H+ + 2-Ethyl-1-hexanol + 2-Ethylhexyl phthalate (rxn02932; conditional)
3-Phospho-D-erythronate <=> H2O + Phosphoenol-4-deoxy-3-tetrulosonate (rxn02936; conditional)
H+ + Lipoamide + 3MOP => CO2 + S-(2-Methylbutanoyl)-dihydrolipoamide (rxn02950; gapfilling)
2 NADH + 2 H+ + 4-Nitroquinoline 1-oxide <=> H2O + 2 NAD + 4-Hydroxyaminoquinoline N-oxide (rxn02951; conditional)
2 NADPH + 2 H+ + 4-Nitroquinoline 1-oxide <=> H2O + 2 NADP + 4-Hydroxyaminoquinoline N-oxide (rxn02952; conditional)
NAD + Propane-1,2-diol 1-phosphate <=> NADH + H+ + Acetol phosphate (rxn02958; conditional)
CO2 + Ciliatine <=> 2 H+ + Phosphonoalanine (rxn02960; gapfilling)
NADP + 7alpha-Hydroxycholesterol <=> NADPH + H+ + 7alpha-Hydroxycholest-4-en-3-one (rxn02973; conditional)
H2O + Methyl-2-alpha-L-fucopyranosyl-beta-D-galactoside <=> L-Fucose + Methyl beta-D-galactoside (rxn02977; conditional)